MNXR167515: reaction in the MetaNetX namespace

Reaction: N-(9Z-octadecenoyl) ethanolamine + 1,2-di-(9Z-octadecenoyl)-sn-glycero-3-phosphocholine = (9Z-octadecenoyl)-sn-glycero-3-phosphocholine + 2-[(9Z)-octadecenoylamino]ethyl (9Z)-octadecenoate
Not balanced or not checked.

The same reaction in each source database:
- Rhea 38747: N-(9Z-octadecenoyl) ethanolamine + 1,2-di-(9Z-octadecenoyl)-sn-glycero-3-phosphocholine = 2-[(9Z)-octadecenoylamino]ethyl (9Z)-octadecenoate + (9Z-octadecenoyl)-sn-glycero-3-phosphocholine
